Regulon: yybP-ykoY regulon
Species: Shewanella sp MR-4
Database: RegPrecise 3
Regulator family: RF00080
Regulog: yybP-ykoY - Shewanellaceae
Regulator type: RNA regulatory element
Size: 1 genes in 1 operons
Method: comparative genomics reconstruction; positions are relative to the first gene's start codon

Regulated operons:
Operon COG2119
  Element: ACCTCGCTTCGGGGG... at -156 (score 45.1)
  COG2119 (Shewmr4_3028): Predicted memrane protein, COG2119
